RHEA:44988: 2-methylpropanoyl-CoA + (R)-carnitine = O-isobutanoyl-(R)-carnitine + CoA

Left side:
- 2-methylpropanoyl-CoA [isobutyryl-CoA(4−)]: CHEBI:57338; formula C25H38N7O17P3S, charge -4; SMILES CC(C)C(=O)SCCNC(=O)CCNC(=O)[C@H](O)C(C)(C)COP(=O)([O-])OP(=O)([O-])OC[C@H]1O[C@@H](n2cnc3c(N)ncnc32)[C@H](O)[C@@H]1OP(=O)([O-])[O-]
- (R)-carnitine: CHEBI:16347; formula C7H15NO3, charge 0; SMILES C[N+](C)(C)C[C@H](O)CC(=O)[O-]
Right side:
- O-isobutanoyl-(R)-carnitine [O-isobutyryl-L-carnitine]: CHEBI:84838; formula C11H21NO4, charge 0; SMILES CC(C)C(=O)O[C@H](CC(=O)[O-])C[N+](C)(C)C
- CoA [coenzyme A(4−)]: CHEBI:57287; formula C21H32N7O16P3S, charge -4; SMILES CC(C)(COP(=O)([O-])OP(=O)([O-])OC[C@H]1O[C@@H](n2cnc3c(N)ncnc32)[C@H](O)[C@@H]1OP(=O)([O-])[O-])[C@@H](O)C(=O)NCCC(=O)NCCS
Reaction SMILES (left to right): CC(C)C(=O)SCCNC(=O)CCNC(=O)[C@H](O)C(C)(C)COP(=O)([O-])OP(=O)([O-])OC[C@H]1O[C@@H](N2C=NC3=C2N=CN=C3N)[C@H](O)[C@@H]1OP(=O)([O-])[O-].C[N+](C)(C)C[C@H](O)CC(=O)[O-]>>CC(C)C(=O)O[C@H](CC(=O)[O-])C[N+](C)(C)C.CC(C)(COP(=O)([O-])OP(=O)([O-])OC[C@H]1O[C@@H](N2C=NC3=C2N=CN=C3N)[C@H](O)[C@@H]1OP(=O)([O-])[O-])[C@@H](O)C(=O)NCCC(=O)NCCS
Status: approved, chemically balanced.
Cross-references: Reactome R-HSA-9971123.1
Specific form of: (R)-carnitine + an acyl-CoA = an O-acyl-(R)-carnitine + CoA (RHEA:45068); a fatty acyl-CoA + (R)-carnitine = a fatty acyl-L-carnitine + CoA (RHEA:78751)

Enzymes curated in Swiss-Prot (4 proteins, 4 organisms):
- Homo sapiens (Human): CRAT, Carnitine O-acetyltransferase (P43155; physiological direction left-to-right; experimental; PMID:23485643)
- Columba livia (Rock dove): CRAT, Carnitine O-acetyltransferase (P52826; physiological direction left-to-right; by similarity)
- Mus musculus (Mouse): Crat, Carnitine O-acetyltransferase (P47934; physiological direction left-to-right; by similarity)
- Rattus norvegicus (Rat): Crat, Carnitine O-acetyltransferase (Q704S8; physiological direction left-to-right; by similarity)

Literature: PMID:23485643
